Hey2 (MGI:MGI:1341884)
GO-CAM causal activity model. Organism: Mus musculus.

Annotated activities:
- Hey2 has DNA-binding transcription factor activity [sequence similarity: PMID 10860664]
- Hey2 has identical protein binding; input Hey2 [physical interaction: PMID 11076679]
- Hey2 acts causally upstream of or within protein-DNA complex assembly [direct assay: PMID 10692439]
- Hey2 acts causally upstream of or within blood vessel development (occurs in embryo) [genetic interaction: PMID 15680351]
- Hey2 acts causally upstream of or within negative regulation of gene expression [mutant phenotype: PMID 20382855]
- Hey2 acts causally upstream of or within artery development (results in development of artery) [genetic interaction: PMID 15680351]
- Hey2 acts causally upstream of or within cell fate commitment [mutant phenotype: PMID 19154718]
- Hey2 acts causally upstream of or within negative regulation of cardiac muscle cell apoptotic process [mutant phenotype: PMID 20382855]
- Hey2 acts causally upstream of or within protein-DNA complex assembly (occurs in cardiac muscle cell) [direct assay: PMID 16603706]
- Hey2 acts causally upstream of or within anterior/posterior axis specification (occurs in forelimb bud) [genetic interaction: PMID 15680351]
- Hey2 acts causally upstream of or within atrioventricular valve development [mutant phenotype: PMID 15297376]
- Hey2 acts causally upstream of or within ventricular trabecula myocardium morphogenesis [genetic interaction: PMID 15680351]
- Hey2 acts causally upstream of or within coronary vasculature morphogenesis [mutant phenotype: PMID 20619341]
- Hey2 acts causally upstream of or within cardiac muscle hypertrophy [mutant phenotype: PMID 20382855]
- Hey2 acts causally upstream of or within vasculogenesis (occurs in extraembryonic arterial system; results in acquisition of features of blood vessel endothelial cell) [genetic interaction: PMID 15107403]
- Hey2 acts causally upstream of or within regulation of inner ear auditory receptor cell differentiation [genetic interaction: PMID 19154718]
- Hey2 acts causally upstream of or within pattern specification process (occurs in organ of Corti) [genetic interaction: PMID 18302773]
- Hey2 acts causally upstream of or within regulation of gene expression [mutant phenotype: PMID 20619341]
- Hey2 acts causally upstream of or within blood vessel development (occurs in blood vessel) [genetic interaction: PMID 15680351]
- Hey2 acts causally upstream of or within cochlea development (results in development of organ of Corti) [mutant phenotype: PMID 18302773]
- Hey2 acts causally upstream of or within cardiac muscle hypertrophy in response to stress [direct assay: PMID 16603706]
- Hey2 acts causally upstream of or within anterior/posterior axis specification (occurs in hindlimb bud) [genetic interaction: PMID 15680351]
- Hey2 acts causally upstream of or within negative regulation of transcription by RNA polymerase II [genetic interaction: PMID 20628571]
- Hey2 acts causally upstream of or within positive regulation of cardiac muscle cell proliferation [mutant phenotype: PMID 17332425]
- Hey2 acts causally upstream of or within tricuspid valve formation [mutant phenotype: PMID 15297376]
- Hey2 acts causally upstream of or within artery development (results in development of embryo) [genetic interaction: PMID 15680351]
- Hey2 acts causally upstream of or within cardiac vascular smooth muscle cell development (occurs in coronary artery) [mutant phenotype: PMID 20619341]
- Hey2 acts causally upstream of or within regulation of transcription by RNA polymerase II [sequence similarity: PMID 10588864]
- Hey2 acts causally upstream of or within endocardial cushion to mesenchymal transition involved in heart valve formation (occurs in heart) [genetic interaction: PMID 15680351]
- Hey2 acts causally upstream of or within positive regulation of heart rate [mutant phenotype: PMID 15297376]
- Hey2 has protein binding; input Tcf4 [physical interaction: PMID 11076679]
- Hey2 has protein binding; input Tcf3 [physical interaction: PMID 11076679]
- Hey2 has sequence-specific DNA binding [direct assay: PMID 22615585]
- Hey2 has transcription factor binding; input Gata4; occurs in cardiac muscle cell [physical interaction: PMID 16603706]
Other statements:
- Hey2 (part of transcription regulator complex) [sequence similarity: PMID 10588864]